Olfr913 (MGI:MGI:3030747)
GO-CAM causal activity model. Organism: Mus musculus.

Annotated activities:
- Or8b49 acts causally upstream of or within G protein-coupled receptor signaling pathway [PMID 14611657]
- Or8b49 acts causally upstream of or within sensory perception of smell [PMID 14611657]
- Or8b49 has olfactory receptor activity [PMID 14611657]
Other statements:
- Or8b49 (located in membrane) [PMID 14611657]